MNXR130193: NADH peroxidase

Reaction: deamido-NAD(+) (MNXM1103300) + 2 H2O (WATER) = nicotinamide hypoxanthine dinucleotide (MNXM507495) + H2O2 (MNXM732620)
Mass and charge balanced.
Compounds:
- deamido-NAD(+) (MNXM1103300; chebi:58437), C21H24N6O15P2, charge -2, SMILES NC1=NC=NC2=C1N=CN2[C@@H]1O[C@H](COP(=O)([O-])OP(=O)([O-])OC[C@H]2O[C@@H]([N+]3=CC(C(=O)[O-])=CC=C3)[C@H](O)[C@@H]2O)[C@@H](O)[C@H]1O
- H2O (WATER; mnx:WATER), H2O, charge 0, SMILES [H]O[H]
- nicotinamide hypoxanthine dinucleotide (MNXM507495; metacycM:CPD0-1117), C21H26N6O15P2, charge -2, SMILES NC(=O)C1=CN([C@@H]2O[C@H](COP(=O)([O-])OP(=O)([O-])OC[C@H]3O[C@@H](N4C=NC5=C4N=CNC5=O)[C@H](O)[C@@H]3O)[C@@H](O)[C@H]2O)C=CC1
- H2O2 (MNXM732620; chebi:16240), H2O2, charge 0, SMILES [H]OO[H]
EC numbers: 1.11.1.1 (NADH peroxidase)

The same reaction in each source database:
- SABIO-RK 10973: H+ + H2O2 + Deamino-NADH = 2 H2O + Deamino-NAD+
